Pathway: carnitine metabolism
Organism: Oceanobacillus iheyensis (strain DSM 14371 / CIP 107618 / JCM 11309 / KCTC 3954 / HTE831)

Class: Amine and polyamine metabolism

Member: L-carnitine dehydrogenase, gene OB0997, UniProt Q8CUW0, EC 1.1.1.108
  carnitine + NAD(+) = 3-dehydrocarnitine + NADH + H(+) [RHEA:19265]
  Location: Cytoplasm
  Function: Catalyzes the NAD(+)-dependent oxidation of L-carnitine to 3-dehydrocarnitine.
  Evidence for the pathway: by sequence model
